Dehydrodolichol diphosphate (cpd12788) in ModelSEED biochemistry

formula C25H42O7P2, charge -2, mass 516.0

Synonyms: Dehydrodolichyl diphosphate; di-trans,poly-cis-polyprenyl diphosphate; ditrans,polycis-Polyprenyl diphosphate

KEGG C05859

Formed in:
- H+ + Isopentenyldiphosphate + trans,trans,cis-Geranylgeranyl diphosphate <=> PPi + Dehydrodolichol diphosphate (rxn06932, EC 2.5.1.-)
- Isopentenyldiphosphate + Farnesyldiphosphate <=> PPi + Dehydrodolichol diphosphate (rxn15542, EC 2.5.1.87)
- 7 Isopentenyldiphosphate + trans,trans,cis-Geranylgeranyl diphosphate <=> 7 PPi + Dehydrodolichol diphosphate (rxn35520)
Consumed in:
- 2 H+ + Dehydrodolichol diphosphate <=> Dolichyl diphosphate (rxn11886)
- 2 NADH + Dehydrodolichol diphosphate <=> 2 NAD + Dolichyl diphosphate (rxn35521)